Serine
Sus scrofa, Comparative Toxicogenomics Database, MeSH D012694

Effects on cell and tissue processes:
- [deoxynivalenol affects amino acid metabolic process] which affects the abundance of Serine, in Jejunum, Enterocytes, Cell Line (PMID 37257635)
